Regulon: CUP9 regulon
Species: Candida albicans SC5314
Database: YEASTRACT+
Systematic name: C7_02040C_A
Product: transcription factor CUP9
Targets: 1226 genes: 0 with DNA binding evidence, 1226 with expression evidence, 0 with both
Sign: positive means that the factor raises the gene's expression

RT-PCR - wt vs TF mutant (indirect evidence; PMID 24449897). Strain SC5314. Condition: YPD medium at 37oC + 100 µM farnesol. Genes negatively regulated (1):
SOK1

RT-PCR - wt vs TF mutant (indirect evidence; PMID 24449897). Strain SC5314. Condition: YPD growth, 37.C. Genes negatively regulated (1):
SOK1

RT-PCR - wt vs TF mutant (indirect evidence; PMID 29575428). Strain SC5314. Condition: 24-hr incubation with TR146 keratinocytes. Genes positively regulated (2):
ECE1, HWP1

RT-PCR - wt vs TF mutant (indirect evidence; PMID 29575428). Strain SN152. Condition: Co-incubation with oral epithelial cells. Genes negatively regulated (2):
ECE1, HWP1

RNA-seq - wt vs TF mutant (indirect evidence; PMID 29575428). Strain SN152. Condition: Todd–Hewitt agar growth at 37.C. Genes negatively regulated (1):
RER2

RNA-seq - wt vs TF mutant (indirect evidence; PMID 29575428). Strain SC5314. Condition: Todd-Hewitt agar at 37.C for 24 h. Genes negatively regulated (1):
RER2

RNA-seq - wt vs TF mutant (indirect evidence; PMID 33989396). Strain SC5314. Condition: RPMI, cells treated with caspofungin (27.5 ng/ml). Genes positively regulated (13):
C2_00900W_A, C2_06980W_A, C4_03480C_A, C7_02360W_A, C7_04070C_A, CTN3, FGR46, LDG3, NAG4, PGA30, SPR3, TRY4, C5_00520W_A

RNA-seq - wt vs TF mutant (indirect evidence; PMID 33989396). Strain SC5314. Condition: RPMI, cells treated with caspofungin (27.5 ng/ml). Genes negatively regulated (1):
CR_07260C_A

RNA-seq analysis - WT vs TF Deletion (indirect evidence; PMID 29575428). Strain SN152. Condition: Grown on Todd–Hewitt agar at 37 °C for 24 hr. Transcription factor gene deletion. Genes negatively regulated (450):
AAF1, AAP1, AAT21, ACE2, ACH1, ACO1, ACS1, ADH1, ADH2, ADH5, AFT2, ALD5, ALS7, AOX2, ARF1, ATG1, ATO6, ATP14, ATP17, ATP2, ATX1, BBC1, BIO2, BLP1, BUB3,
BUL4, C1_00090W_A, C1_00190C_A, GAC1, C1_01620C_A, C1_01890C_A, C1_02210W_A, PMP5, C1_03270W_A, SIP3, C1_04980C_A, C1_05160C_A, C1_05440C_A, C1_05450W_A, C1_06340W_A, C1_06350W_A, C1_06970C_A, C1_06980C_A, C1_07160C_A, C1_07980C_A, C1_07990C_A, C1_08350C_A, YPK1, C1_08610C_A, C1_08900W_A,
C1_09240C_A, C1_09650W_A, C1_09770W_A, C1_09780C_A, C1_10060C_A, C1_10170W_A, C1_10360C_A, GPC1, C1_10840C_A, C1_11270W_A, C1_11280W_A, C1_11290W_A, C1_11320C_A, C1_11670W_A, C1_11850W_A, C1_11930W_A, C1_12250C_A, C1_12470W_A, C1_13240W_A, CGA1, ZMS1, C1_14180W_A, C1_14190C_A, C1_14250C_A, C1_14350W_A,
C2_00060C_A, C2_00360C_A, C2_00490W_A, C2_00540W_A, C2_00760C_A, C2_00940W_A, C2_02390W_A, C2_03110W_A, C2_03500W_A, C2_04850C_A, C2_05130W_A, C2_05330C_A, C2_05760C_A, SKY2, C2_07250C_A, C2_07270W_A, C2_07440C_A, C2_07640W_A, C2_08340C_A, C2_08580W_A, C2_08900W_A, C2_08910C_A, C2_08920W_A, C2_08950W_A, RHA1,
C2_09670C_A, C2_09710C_A, C2_09980W_A, C2_10070W_A, MIG2, C2_10600W_A, C3_00050C_A, C3_00170C_A, C3_00230C_A, C3_00790W_A, EIS1, C3_01130C_A, C3_01260C_A, PMP3, C3_02790W_A, C3_02900W_A, C3_02990C_A, DNF1, C3_03370C_A, C3_03680W_A, C3_03690W_A, C3_05250C_A, C3_05360C_A, C3_06290W_A, C3_06550C_A,
C3_06560W_A, TAF12, C3_07280C_A, C3_07840C_A, C4_00070C_A, C4_00420C_A, C4_01710C_A, C4_01720C_A, C4_01800W_A, C4_01960C_A, C4_02570C_A, C4_02690W_A, C4_02920W_A, C4_02930W_A, C4_03460C_A, C4_04660C_A, C4_04860W_A, C4_07140W_A, C4_07200C_A, C4_07210W_A, C5_00380W_A, C5_00390C_A, C5_00510W_A, C5_02640W_A, C5_03150W_A,
C5_03480C_A, C5_03870C_A, C5_03960W_A, C5_04360C_A, C5_04410C_A, C5_04980W_A, C5_05360C_A, C5_05460C_A, C6_00290W_A, C6_01400W_A, C6_03600C_A, C7_00030W_A, C7_00190W_A, C7_00200W_A, C7_00340C_A, C7_00350C_A, C7_00430W_A, MSC3, C7_01170C_A, C7_01430C_A, C7_01510W_A, C7_01700W_A, C7_01940C_A, C7_01960W_A, C7_02010C_A,
C7_02130W_A, C7_02140W_A, C7_02220C_A, C7_03560W_A, C7_04160W_A, C7_04310C_A, CAF16, CAT2, CBF1, CBK1, CDG1, CDR11, CDR4, CFL4, CHT2, CHT3, CIT1, COX4, COX9, CRH11, CRP1, CRZ2, CR_00110W_A, VHR1, CR_00750C_A,
CR_01090W_A, CR_01440C_A, CR_02270C_A, CR_02510W_A, ATG13, CR_03250C_A, CR_03410W_A, CR_03470W_A, CR_03730C_A, CR_04220C_A, CR_04350C_A, CR_04820W_A, CR_05540C_A, MDM36, CR_06040W_A, CR_06550C_A, CR_06850C_A, CR_07140C_A, CR_07160C_A, CR_07190W_A, CR_07250C_A, CR_07460C_A, CR_07480W_A, CR_07680C_A, CR_08040W_A,
CR_08260C_A, CR_08270W_A, CR_08420W_A, CR_08650C_A, CR_08710W_A, CR_08830W_A, SLP3, CR_09830W_A, CR_10200W_A, CSA1, CSR1, CTN1, CTN3, CTR1, CUP1, CYC3, DAL1, DAL5, DCP2, DFG16, DFG5, DFI1, DHH1, DIP5, DQD1,
DUG3, EAP1, ECE1, ECM21, ECM22, ENG1, EPL1, FBP1, FCR1, FDH1, FMP45, FUM12, GAL1, GAL10, GAL7, GAP2, GDH2, GIT1, GIT2, GIT3, GPR1, GRP2, HAK1, HAP2, HAP41,
HEM13, HEX1, HGT1, HGT13, HGT17, HGT19, HGT2, HGT8, HHF22, HMS1, HOL4, HSP104, HSP21, HSP30, HSP31, HSP60, HSP78, HTA1, HWP1, HYR1, HYR3, ICL1, IDP2, IFE2, IFF4,
IFF6, IFF8, IML2, INO1, INO2, ITR1, JEN2, KGD1, KGD2, KSP1, LIP1, LPI9, LSC1, LSC2, LYS143, MDH1-1, MDJ1, MDM34, MED15, MHP1, MIH1, MIR1, MLC1, MLS1, MNL1,
MNN1, MNN12, MNN22, MOH1, MRV2, MSB2, MUM2, MUQ1, NBP35, NCE102, NCR1, NPR1, NRG1, OPT2, OPT3, OPT4, PCK1, PCL7, PDR6, PET9, PEX13, PEX5, PGA10, PGA26, PGA31,
PGA38, PGA39, PGA4, PGA48, PGA54, PGA62, PGA7, PHO13, PHO4, PHO8, PHO89, PIN3, PLB4.5, PLB5, PRA1, PRB1, PRE1, PRX1, PST3, PTC4, PTC5, PXA1, QCR9, QDR2, RBE1,
RBF1, RBR3, RBT1, RBT5, RCH1, REG1, RFG1, RGA2, RGT1, RHD3, RIM1, RIM101, RIM8, RME1, RPR1, RSN1, RTG3, RXT3, SAP9, SCW11, SDH12, SDH2, SDS24, SEF2, SFC1,
SFT2, SFU1, SGS1, SIP5, SIS1, KER1, SLR1, SOD3, SOD4, SOD5, SOD6, SSA2, SSC1, SSP96, SSU1, SSY1, SSY5, STB3, STE4, STF2, STP2, SUC1, SUT1, TCO89, TES15,
TOS4, TPO3, TPS2, TPS3, TRY4, TUF1, TUS1, UCF1, UFE1, UGA3, VID21, VPS24, WAL1, WAR1, WOR3, WSC4, YAK1, YDC1, YME1, YWP1, ZCF2, ZCF23, ZCF3, ZRT101, ZSF1

RNA-seq analysis - WT vs TF Deletion (indirect evidence; PMID 29575428). Strain SN152. Condition: Grown on Todd–Hewitt agar at 37 °C for 24 hr. Transcription factor gene deletion. Genes positively regulated (318):
ACF2, ADE4, ADE6, AHP1, AHR1, ALA1, ALG11, ALG2, ALS2, ALS4, ALS5, ALS9, AMO2, ANB1, APA2, ARG3, ARP4, ATF1, BMT4, BMT6, C1_03830C_A, C1_03870C_A, C1_03910C_A, IFD1, C1_04040C_A,
C1_06000W_A, C1_07510W_A, C1_08970W_A, C1_09430W_A, C1_12670C_A, C1_14060W_A, C2_02630W_A, C2_03360W_A, C2_05220C_A, C2_05750W_A, C2_06120C_A, C2_08180C_A, C3_00360W_A, C3_00660W_A, C3_01150C_A, C3_01310W_A, C3_04210W_A, C3_04510W_A, C4_01220C_A, C4_01230C_A, C4_03530W_A, C4_03720C_A, C4_06470W_A, C5_02280C_A, C5_02500C_A,
C5_02510C_A, C6_00250W_A, C6_00380C_A, C6_00390W_A, C6_00400C_A, C6_00430C_A, C6_00500C_A, C6_00520W_A, SME1, C6_00540W_A, C6_00550W_A, C6_00560W_A, C6_00640C_A, C6_00680C_A, C6_00690W_A, C6_00710W_A, C6_00760W_A, C6_00800C_A, C6_00810C_A, C6_00890W_A, C6_00900C_A, AIP5, C6_00930C_A, AEP1, C6_01040C_A,
C6_01050W_A, C6_01120C_A, C6_01200W_A, C6_01210W_A, C6_01330C_A, C6_01350W_A, C6_01380C_A, C6_01420C_A, C6_01550C_A, C6_01560W_A, C6_01620W_A, C6_01850W_A, C6_01890C_A, C6_01950C_A, C6_01980C_A, C6_02030C_A, C6_02090C_A, C6_02140W_A, C6_02150C_A, C6_02160W_A, C6_02180W_A, C6_02190C_A, C6_02200C_A, C6_02230W_A, C6_02250W_A,
C6_02280W_A, C6_02290C_A, C6_02350C_A, C6_02370C_A, C6_02380W_A, C6_02410W_A, C6_02430W_A, C6_02450W_A, C6_02470W_A, C6_02490C_A, C6_02530C_A, C6_02560W_A, VPS9, C6_02650C_A, C6_02690C_A, C6_02800W_A, C6_02810C_A, C6_02880W_A, C6_02900C_A, C6_02960W_A, C6_02990W_A, C6_03000C_A, C6_03040C_A, C6_03110C_A, C6_03150C_A,
EMF1, C6_03210C_A, C6_03220W_A, C6_03260W_A, C6_03290W_A, C6_03300C_A, C6_03310W_A, C6_03320W_A, C6_03330C_A, C6_03360C_A, C6_03380W_A, C6_03390W_A, C6_03430C_A, C6_03440W_A, C6_03470W_A, C6_03520C_A, C6_03730C_A, C6_03740W_A, C6_03820C_A, C6_03880W_A, C6_03910C_A, C6_03950C_A, C6_03960W_A, C6_04050W_A, C6_04060W_A,
C6_04070C_A, C6_04080W_A, C6_04190C_A, C6_04240W_A, C6_04260C_A, C6_04280W_A, C6_04300W_A, C6_04340W_A, C6_04370W_A, C6_04450W_A, C6_04530C_A, C7_00780W_A, C7_03850W_A, C7_04200C_A, CAN1, CAN2, CAN3, CCC2, CDC20, CDC39, CDC50, CGR1, CHC1, CHK1, CHS7,
CIC1, CIP1, CLN3, COQ3, CR_00290W_A, CR_00310C_A, CR_01320C_A, CR_02880W_A, CR_04750W_A, CR_09580C_A, CSH1, CUP9, CWH8, DAG7, DIM1, DNA2, DOG1, DPM2, DPP3, EBP1, ERB1, FAD2, FCA1, FET3, FET33,
FET34, FGR17, FGR22, FRE10, GCV1, GCY1, GLC3, GLE2, GPD2, GPX2, GRE2, HIS1, HOC1, HRQ2, IFD6, IFG3, IPK1, KTR4, LEU2, LMO1, LPG20, LYS14, LYS22, MCR1, MCT1,
MDL2, MDR1, MED1, MET3, MNN15, MNT2, MRF1, MRT4, MSH3, NAB3, NAM2, NAT4, NCE103, NHX1, NIP7, NOC2, NOG2, NOP15, NOP5, NOP8, NUP82, OPT8, OYE2, OYE23, PBP2,
PDE1, PEP3, PEX11, PEX7, PGA13, PGK1, PHO112, PHO113, PHO87, PHR2, PLC2, POL5, POP2, POP4, POX1, PRN4, PRP45, PUS7, QCR7, QDR3, RAD32, RBK1, RBT4, RCN1, RGS2,
RHD1, RHD2, RNH1, RNR22, RPL10A, RTA4, SAC6, SAL6, SAP5, SAR1, SEC12, SEC20, SEC27, SEC8, SEN2, SEO1, SER2, SHE3, SHM2, SKI8, SNF4, SNQ2, SOU1, SPB1, SSK1,
STE23, SUR7, SWD3, TEL1, TIF3, TOP1, TRA1, TRM1, TRM2, TRY3, UGA6, UTP13, UTP15, VPS15, WOR1, YKE2, YMX6, YOR1

RNA-seq analysis - WT vs TF Deletion (indirect evidence; PMID 33989396). Strain SC5314. Condition: Grown in RPMI medium at 37 ºC with 200 rpm shaking for 2 hours, followed by the addition of caspofungin (27.5 ng/ml). Transcription factor gene deletion. Genes positively regulated (203):
AAH1, AHA1, AHP1, ALG5, ALP1, AMS1, ARA1, ASM3, BAT21, BMT1, BMT3, BMT4, BMT7, C1_00310W_A, PMP5, C1_02890C_A, C1_05540C_A, C1_06640C_A, C1_07160C_A, C1_07400C_A, C1_08900W_A, C1_10350C_A, C1_11010C_A, C1_11280W_A, C1_11510C_A,
C1_13190W_A, C2_00400C_A, C2_00860C_A, C2_01160W_A, C2_01310W_A, C2_01340W_A, C2_02080W_A, ZRT3, ZRC1, C2_02220C_A, C2_02580W_A, SMX2, CIS303, C2_04750W_A, C2_05420C_A, OSH4, RPN12, RHA1, C2_09620W_A, C2_09960W_A, C2_09980W_A, C2_10800W_A, C3_02630C_A, C3_02790W_A, C3_03370C_A,
C3_04920C_A, C3_07540C_A, C4_02330C_A, C4_02340W_A, PRE7, C4_02740W_A, C4_04140W_A, C4_04860W_A, C5_00100C_A, C5_01070C_A, C5_02110W_A, C5_02640W_A, C5_03150W_A, C5_03490C_A, C5_04030W_A, C5_04140W_A, C5_04150C_A, C5_04470C_A, C5_05510C_A, C6_00760W_A, C6_02390W_A, C6_03260W_A, C7_00490C_A, C7_00500W_A, C7_01380W_A,
C7_01390W_A, C7_01430C_A, C7_02140W_A, C7_02170C_A, C7_02630W_A, C7_03140W_A, C7_03210W_A, CCP1, CFL11, CFL2, CFL5, CHA1, CHO1, CHT2, CIP1, CNT, CRP1, CR_00910W_A, CR_02120C_A, CR_02630C_A, CR_02800C_A, CR_03740C_A, CR_03780C_A, CR_05200C_A, CR_06200C_A,
CR_06210C_A, CR_06220C_A, CR_06230W_A, CR_06500C_A, CR_06510W_A, CR_06550C_A, CR_06570C_A, CR_07250C_A, CR_07480W_A, CR_09440C_A, CR_09530C_A, CR_09610C_A, CR_10460W_A, CSH1, CSR1, CZF1, ECM4, FDH3, FGR14, FGR17, FGR22, FGR51, FMP45, GAD1, GAP4,
GCA1, GCV1, GIT1, GIT3, GLX3, HCH1, HGT13, HGT8, HSM3, HSP12, HYM1, HYR1, IFF8, IHD2, ISU1, LSC1, LYS143, MAC1, MET4, MIA40, MNN1, MNN12, MNN15, MNN24, MRF1,
MRV8, MSN4, MUP1, MVB12, MXR1, NIK1, NRM1, PGA11, PGA26, PGA62, PHM5, PHO13, PHO87, PRA1, PRN4, PRX1, PST1, PTC6, PTP3, RDI1, RFG1, RGS2, RHD1, RIB1, RIB3,
RIB4, RIM8, RIM9, RKI1, RNR21, RPN10, SAM2, SBA1, SER33, SIR2, SIS1, SIT1, SNO1, SNZ1, SOD4, SOD5, TFS1, TLO8, TPK1, UGA2, UGA32, WOR2, WOR3, YDJ1, YKE2,
YOX1, ZRT101, ZRT2

RNA-seq analysis - WT vs TF Deletion (indirect evidence; PMID 33989396). Strain SC5314. Condition: Grown in RPMI medium at 37 ºC with 200 rpm shaking for 2 hours, followed by the addition of caspofungin (27.5 ng/ml). Transcription factor gene deletion. Genes negatively regulated (378):
AAP1, ABP2, ACC1, ADE1, ADH1, ADH2, ADH5, ALD5, ALD6, ALS1, AMO1, ARG1, ARG4, ARO10, ARO9, ASR1, ATO1, BEM2, BIO2, BRG1, BTA1, C1_00880W_A, C1_01710W_A, C1_01930W_A, C1_02040C_A,
C1_03460C_A, C1_03720C_A, C1_03870C_A, IFD1, C1_04460C_A, C1_04590W_A, C1_05380C_A, C1_06190C_A, C1_06630W_A, C1_07220W_A, C1_07490C_A, C1_07980C_A, C1_08780W_A, C1_09320C_A, C1_10120C_A, C1_10360C_A, C1_10710C_A, C1_11730W_A, C1_11770C_A, C1_13100W_A, C1_13810W_A, C1_14050C_A, C2_00750W_A, C2_00820W_A, C2_01450C_A,
C2_01750C_A, C2_01900C_A, C2_02420C_A, C2_02490C_A, C2_02570W_A, BNA31, MNN42, C2_04440W_A, C2_05770W_A, C2_05810W_A, C2_06320W_A, C2_06440C_A, C2_06630C_A, C2_06990W_A, C2_07390C_A, C2_07720C_A, C2_09420W_A, C2_09820W_A, C2_10160W_A, C3_00010C_A, C3_00030C_A, C3_01020W_A, C3_01310W_A, C3_02390W_A, C3_02720W_A,
C3_03440C_A, C3_04310C_A, C3_04840C_A, C3_05290C_A, C3_05450C_A, C4_00080C_A, C4_00530C_A, C4_02040W_A, CAC1, C4_02720C_A, C4_03000C_A, C4_03170W_A, C4_03300C_A, C4_03310C_A, SAK1, C4_05580C_A, C4_05590W_A, C4_05900C_A, C4_06180C_A, C5_00510W_A, C5_01030W_A, C5_01560C_A, C5_02850W_A, C5_03430W_A, C5_03450W_A,
C5_03510C_A, C5_05240C_A, C5_05350W_A, C6_00810C_A, C6_00890W_A, C6_00940C_A, C6_01420C_A, C6_02090C_A, CMI1, C6_02210W_A, C6_02450W_A, C6_02720C_A, C6_02940C_A, C6_02990W_A, C6_03800C_A, C6_04470C_A, C7_00060C_A, C7_00410C_A, C7_00430W_A, C7_00630C_A, C7_02920W_A, C7_03860W_A, C7_04320W_A, C7_04340C_A, CAS4,
CAT2, CBP1, CDC21, CDC46, CDC47, CDC54, CDR4, CEK1, CHK1, CHS1, CLB2, CLG1, COB, COI1, CRD2, CRH11, CRZ1, CR_00010C_A, CR_00090C_A, CR_01440C_A, FRK1, CR_02340W_A, ATG13, CR_03190C_A, CR_03580C_A,
CIS305, CIS304, CR_05350W_A, CR_06030C_A, CR_07120C_A, CR_07220C_A, CR_09090C_A, CR_09100C_A, GNP2, CSA1, CSM3, CSP2, CTA4, CTF18, CTR1, CUP1, CUP9, CWH8, DAG7, DAL9, DBF2, DCC1, DCK1, DDR48, DEM1,
DFG5, DNA2, DPB2, DUT1, EAP1, ECE1, ECM331, EFG1, EFH1, EMP46, ERG13, ERG251, ERG6, ESC4, EXG2, FAA21, FAB1, FAS1, FAS2, FAV1, FAV2, FCR1, FET31, FGR29, FGR6-3,
FGR6-4, FLC1, FMA1, FRE10, FRE7, FRP1, FRP2, FRP3, FUM11, GAL1, GAL10, GIN1, GIS2, GIT2, GLK1, GLK4, GPD2, GRE3, HAC1, HAL9, HEM1, HGT1, HGT2, HGT20, HGT6,
HGT7, HGT9, HIR1, HIS1, HNM1, HOF1, HOL2, HPD1, HRQ2, HWP1, HXT5, HYS2, IDP2, IFD6, IFE2, IFF11, IFG3, IFI3, IHD1, IMH3, INN1, INT1, IQG1, IRR1, ISN1,
IST2, ITS1, ITS2, LEU2, LMO1, MAL2, MCM2, MCM3, MCM6, MDR1, MMS22, MNN4, MP65, MPH1, MSB1, MSH2, MSH6, NAT2, NAT4, NRG1, NTH1, OGG1, OLE1, OP4, OPT4,
PBR1, PDC11, PDS5, PGA13, PGA14, PGA23, PGA28, PGA31, PGA53, PGA6, PGA7, PHM7, PHO89, PHR2, PIL1, PMS1, POL1, POL2, POL3, POL30, POL93, PRI2, PSA2, PTH2, PTK2,
PTP2, PTR22, PYC2, QDR1, QDR3, RAD16, RAD57, RBT1, RBT4, RBT5, RCT1, RDH54, RDN18, RDN25, RFA1, RFA2, RFC4, RFX2, RHR2, RNH1, RNR1, RNR22, ROA1, RPR1, RPS42,
RRNL, RRNS, RTA2, RTA3, RTA4, SAP1, SAP2, SAP4, SAP5, SAP6, SAP9, SCP1, SCR1, SCW11, SFL1, SGA1, SGS1, SIM1, SMC1, SMC3, SMC6, SNG3, SNR52, SOD3, SRR1,
SSK1, STB3, STE11, STP4, SWI4, SYS1, TAR1, TBF1, TEC1, TLO16, TOS1, TPO3, TPO5, TRR1, TRY6, TYE7, UAP1, UGA1, UGA3, UME6, WOR1, WOR4, XOG1, YBL053, YHB1,
YHB5, ZCF20, tR(UCU)4
